Disease: Lymphoproliferative syndrome
KEGG disease H01970
Category: Primary immunodeficiency

Lymphoproliferative syndrome (LPFS) is a severe autosomal recessive lymphoproliferative disease, associated with Epstein-Barr virus. ITK mutations were identified as the cause for this disease. Common immunological features are a progressive hypogammaglobulinemia and a progressive loss of CD4+ T cells with a declining proportion of naive T cells.

Genes:
(LPFS1) ITK (IL2 inducible T cell kinase)
(LPFS2) CD27 (CD27 molecule)
(LPFS3) CD70 (CD70 molecule)

Pathogens:
Human herpesvirus 4 (Epstein-Barr virus)

Pathways:
T cell receptor signaling pathway (hsa04660)
Cytokine-cytokine receptor interaction (hsa04060)

Networks:
TNF signaling (nt06516)

Parent group:
Other well-defined immunodeficiency syndromes
Primary immunodeficiency disease

Subgroups:
X-linked lymphoproliferative syndrome

Classification:
Human diseases in ICD-11 classification > 04 Diseases of the immune system > Primary immunodeficiencies > 4A01  Primary immunodeficiencies due to disorders of adaptive immunity
Pathway-based classification of diseases > Signal transduction > nt06516  TNF signaling

Cross-references:
ICD-11: 4A01.22
MeSH: C567815
OMIM: 613011 615122 618261

References:
Stepensky P et al. IL-2-inducible T-cell kinase deficiency: clinical presentation and therapeutic approach. Haematologica 96:472-6 (2011) doi:10.3324/haematol.2010.033910
Huck K et al. Girls homozygous for an IL-2-inducible T cell kinase mutation that leads to protein deficiency develop fatal EBV-associated lymphoproliferation. J Clin Invest 119:1350-8 (2009) PMID:19425169 [LPFS1]
Linka RM et al. Loss-of-function mutations within the IL-2 inducible kinase ITK in patients with EBV-associated lymphoproliferative diseases. Leukemia 26:963-71 (2012) PMID:22289921 [LPFS1]
Salzer E et al. Combined immunodeficiency with life-threatening EBV-associated lymphoproliferative disorder in patients lacking functional CD27. Haematologica 98:473-8 (2013) PMID:22801960 [LPFS2]
Abolhassani H et al. Combined immunodeficiency and Epstein-Barr virus-induced B cell malignancy in humans with inherited CD70 deficiency. J Exp Med 214:91-106 (2017) PMID:28011864 [LPFS3]
